MNXR155726: Delta-6 desaturase

Reaction: A-lineloyl-ACP (n-C18 3ACP) + O2 + NADPH = OctadecatetraenoilACP + NADP(+) + 2 H2O
Not balanced or not checked.

The same reaction in each source database:
- BiGG DES2_6 (Delta-6 desaturase): 2 H2O H2O + Nicotinamide adenine dinucleotide phosphate + OctadecatetraenoilACP = H+ + Nicotinamide adenine dinucleotide phosphate - reduced + O2 O2 + A-lineloyl-ACP (n-C18 3ACP)
